superpathway of L-lysine, L-threonine and L-methionine biosynthesis I

Organism: Escherichia coli K-12 MG1655
Source: EcoCyc 27.1

Identifier: P4-PWY
Pathway class: Individual Amino Acids Biosynthesis
Part of: aspartate superpathway
Sub-pathways: L-methionine biosynthesis I; superpathway of L-threonine biosynthesis; L-lysine biosynthesis I

Reactions in order:
[L-aspartate biosynthesis]
1. oxaloacetate + L-glutamate <=> L-aspartate + 2-oxoglutarate (EC 2.6.1.1; ASPAMINOTRANS-RXN)
   enzyme: aspartate transaminase, encoded by aspC (b0928); cofactors: pyridoxal 5'-phosphate; inhibited by maleate (competitive), 2-methylaspartate (allosteric), (S)-4-amino-4,5-dihydro-2-thiophenecarboxylate; evidence: experimental, PMID 11736651, 352693
[L-homoserine biosynthesis]
2. L-aspartate + ATP => L-aspartyl-4-phosphate + ADP (EC 2.7.2.4; ASPARTATEKIN-RXN)
   enzyme: aspartate kinase, encoded by thrA (b0002); activated by L-homoserine; inhibited by L-threonine (competitive), L-lysine; Km L-aspartyl-4-phosphate 17 µM, ADP 250 µM, ATP 980 µM, L-aspartate 970 µM; evidence: experimental, PMID 11368768
   enzyme: aspartate kinase, encoded by lysC (b4024); inhibited by L-lysine (allosteric), S-(2-aminoethyl)-L-cysteine, L-leucine; Km L-aspartate 510 µM, L-aspartate 600 µM, L-aspartyl-4-phosphate 17 µM, ADP 250 µM, ATP 220 µM, L-aspartate 320 µM; kcat L-aspartate 98 /s; evidence: experimental, PMID 11368768, 14623187, 6249791. Note: The Ki for L-lysine is 0.391 mM [PMID 11368768]. A variety of other inhibitors and alternative substrates have been reported [PMID 8914836].
   enzyme: aspartate kinase, encoded by metL (b3940); evidence: experimental, PMID 4889171
3. H+ + NADPH + L-aspartyl-4-phosphate <=> NADP+ + phosphate + L-aspartate-semialdehyde (EC 1.2.1.11; ASPARTATE-SEMIALDEHYDE-DEHYDROGENASE-RXN)
   enzyme: aspartate-semialdehyde dehydrogenase, encoded by asd (b3433); inhibited by K+, Na+, borate, L-cystine, tris, L-2-amino-4-oxo-5-chloropentanoate (competitive), N-ethylmaleimide (noncompetitive), glutathione, iodoacetate (noncompetitive), ammonium, p-hydroxymercuribenzoate (noncompetitive), 5,5'-dithio-bis-2-nitrobenzoate; Km phosphate 2900 µM, NADPH 29 µM, L-aspartyl-4-phosphate 22 µM, L-aspartate-semialdehyde 110 µM, phosphate 10000 µM, NADP+ 144 µM; evidence: experimental, PMID 14726201. Note: L-2-amino-4-oxo-5-chloropentanoic acid is an irreversible competitive inhibitor that binds the active-site cysteine [PMID 6102911]. Glutathione is an inhibitor in its oxidized state [PMID 14726201].
4. NAD(P)H + L-aspartate-semialdehyde + H+ => NAD(P)+ + L-homoserine (EC 1.1.1.3; HOMOSERDEHYDROG-RXN)
   enzyme: homoserine dehydrogenase, encoded by metL (b3940); evidence: experimental, PMID 4889171
   enzyme: homoserine dehydrogenase, encoded by thrA (b0002); activated by ATP, K+, L-threonine (allosteric); inhibited by L-2-amino-4-oxo-5-chloropentanoate, L-threonine; Km L-aspartate-semialdehyde 240 µM, NAD(P)H 37 µM, NAD(P)+ 67 µM, L-homoserine 3390 µM; evidence: experimental, PMID 11368768. Note: The Ki for threonine is 97 µM [PMID 11368768].
[L-threonine biosynthesis]
5. L-homoserine + ATP => H+ + O-phospho-L-homoserine + ADP (EC 2.7.1.39; HOMOSERKIN-RXN)
   enzyme: homoserine kinase, encoded by thrB (b0003); cofactors: K+, Mg2+; inhibited by L-homocysteine (competitive), 2-aminobutyrate (competitive), L-homoserine, L-cysteine (competitive), L-threonine (competitive), L-lysine (noncompetitive), 2-chloro-L-alanine (competitive), butanoate, L-arginine, L-histidine, L-isoleucine, isovalerate, L-lysine, L-valine; Km L-homoserine 150 µM, ATP 200 µM; evidence: experimental, PMID 6097184, 4364023, 177283, 8660667, 8973190, 11368768
6. O-phospho-L-homoserine + H2O => phosphate + L-threonine (EC 4.2.3.1; THRESYN-RXN)
   enzyme: threonine synthase, encoded by thrC (b0004); cofactors: pyridoxal 5'-phosphate; inhibited by 4-phospho-hydroxy-L-threonine; Km O-phospho-L-homoserine 500 µM, O-phospho-L-homoserine 310 µM; kcat O-phospho-L-homoserine 7.33 /s; evidence: experimental, PMID 6316258, 6150934, 7907888, 11368768, 7902068. Note: L-threo-3-hydroxy-homoserine phosphate is an inhibitor at concentrations of 5 mM and 2 mM. L-threo-3-hydroxyhomoserine can also be metabolized by ThrB to generate L-threo-3-hydroxy-homoserine phosphate that will then inhibit ThrC [PMID 6150934].  Alternative substrates as well as inhibitors of the enzyme have been evaluated [PMID 7907888].
[L-methionine biosynthesis I]
7. L-homoserine + succinyl-CoA => O-succinyl-L-homoserine + coenzyme A (EC 2.3.1.46; HOMSUCTRAN-RXN)
   enzyme: homoserine O-succinyltransferase, encoded by metA (b4013); inhibited by iodoacetamide, S-adenosyl-L-methionine (allosteric), L-methionine (allosteric), diethylpyrocarbonate, α-methylmethionine; Km coenzyme A 640 µM, L-homoserine 720 µM, L-homoserine 1600 µM, O-succinyl-L-homoserine 3500 µM, succinyl-CoA 170 µM, succinyl-CoA 280 µM, L-homoserine 380 µM; kcat O-succinyl-L-homoserine 5.23 /s, succinyl-CoA 24 /s, succinyl-CoA 25.7 /s; evidence: experimental, PMID 10572016. Note: The enzyme employs a ping-pong mechanism in which the succinyl group of succinyl-CoA is first transferred to the enzyme, forming a succinyl-enzyme intermediate, and then transferred to homoserine to form the product O-succinylhomoserine. The equilibrium constant for the reaction strongly favored production of O-succinylhomoserine from succinyl-CoA [PMID 10572016].
8. L-cysteine + O-succinyl-L-homoserine <=> H+ + succinate + L-cystathionine (EC 2.5.1.48; O-SUCCHOMOSERLYASE-RXN)
   enzyme: O-succinylhomoserine(thiol)-lyase, encoded by metB (b3939); cofactors: pyridoxal 5'-phosphate; Km L-cysteine 50 µM, O-succinyl-L-homoserine 1000 µM; evidence: experimental, PMID 2405903, 14503880. Note: In this γ-replacement reaction the succinyl group of O-succinyl-L-homoserine is displaced by the thiol of L-cysteine to produce L-cystathionine [PMID 14503880]. There was no product inhibition with either L-cystathionine or succinate [PMID 2405903].
9. L-cystathionine + H2O => ammonium + pyruvate + L-homocysteine (EC 4.4.1.13; CYSTATHIONINE-BETA-LYASE-RXN)
   enzyme: cystathionine β-lyase, encoded by malY (b1622); cofactors: pyridoxal 5'-phosphate; Km L-cystine 1700 µM; evidence: experimental, PMID 7665481
   enzyme: cystathionine β-lyase, encoded by metC (b3008); cofactors: pyridoxal 5'-phosphate; inhibited by aminoethoxyvinylglycine (competitive), L-cysteine (competitive), trifluoroalanine (irreversible), trifluoroalanine; Km L-cystathionine 390 µM, O-acetyl-L-serine 2180 µM, L-cystathionine 230 µM, L-cystathionine 116 µM, L-cystathionine 40 µM, L-cystathionine 180 µM; kcat L-cystathionine 90 /s, O-acetyl-L-serine 0.28 /s, L-cystathionine 35 /s, L-cystathionine 54.5 /s, L-cystathionine 34.1 /s; evidence: experimental, PMID 3513164, 14171258, 5332398, 7049234, 3307782, 9376370, 19370061, 20014435, 21958132, 23969077, 27474741
10. L-homocysteine + an N5-methyl-tetrahydrofolate => L-methionine + a tetrahydrofolate-glutamate (EC 2.1.1.13; HOMOCYSMETB12-RXN)
   enzyme: cobalamin-dependent methionine synthase, encoded by metH (b4019); cofactors: cob(I)alamin, Zn2+; inhibited by nitrous oxide (irreversible), tetrahydropteroyl mono-L-glutamate, L-methionine; Km L-homocysteine 15 µM, an N5-methyl-tetrahydrofolate 35 µM, L-homocysteine 0.8 µM, an N5-methyl-tetrahydrofolate 27.8 µM; kcat an N5-methyl-tetrahydrofolate 18.8 /s; evidence: experimental, PMID 17567043, 9201956, 17924667, 9250984, 8572314, 2668277, 4154078, 2271698, 8142373, 8142374, 8652589, 8652590, 9398304. Note: The enzyme from E. coli B, which is nearly identical to that from E. coli K-12, has been purified and analyzed in [PMID 5337044, 4886251, 4886252, 3536916, 2853966].  In the course of catalysis, the methyl group is first transferred to the cobalamin cofactor, forming methylcob(III)alamin. From there, the methyl group is transferred to L-homocysteine, forming L-methionine.   Nitrous oxide is degraded by a one-electron reduction via oxidation of cob(I)alamin to cob(II)alamin [PMID 8142373], which appears to release a potent oxidant that irreversibly damages the C-terminal AdoMet-binding domain [PMID 8142374].
11. N5-methyl--tetrahydropteroyl tri-L-glutamate + L-homocysteine => L-methionine + tetrahydropteroyl tri-L-glutamate (EC 2.1.1.14; HOMOCYSMET-RXN)
   enzyme: cobalamin-independent homocysteine transmethylase, encoded by metE (b3829); cofactors: Zn2+; inhibited by 5-methyl-tetrahydropteroyl-α-glutamylglutamate, pteroyl-γ-glutamyl-γ-glutamylglutamate (competitive), tetrahydropteroyl-α-glutamylglutamate (competitive), EDTA; evidence: experimental, PMID 4904482. Note: Enzyme activity required the presence of inorganic phosphate in the reaction mixture and was stimulated by the divalent cations Mg2+ or Mn2+. Ca2+ was less effective and Ba2+ Co2+ Fe2+ and Zn2+ were not effective. Enzyme activity was nonspecifically inhibited by high ionic strength. Monoglutamate and diglutamate folate derivatives could not replace the triglutamate folate derivative as a methyl donor. Cysteine, β-mercaptoethanol, or dithiothreitol could not replace homocysteine as a methyl acceptor [PMID 4904482, 5319972].
   follows step 9
[L-lysine biosynthesis I]
12. pyruvate + L-aspartate-semialdehyde => (2S,4S)-4-hydroxy-2,3,4,5-tetrahydrodipicolinate + H2O + H+ (EC 4.3.3.7; DIHYDRODIPICSYN-RXN)
   enzyme: 4-hydroxy-tetrahydrodipicolinate synthase, encoded by dapA (b2478); inhibited by (S)-2-bromopropanoate (competitive), hydroxypyruvate, S-(2-aminoethyl)-L-cysteine, dipicolinate (competitive), 2-oxopimelate (irreversible), 3-bromopyruvate (competitive), L-lysine (mixed), succinate semialdehyde (competitive), dipicolinate, L-lysine (allosteric), 3-bromopyruvate; Km L-aspartate-semialdehyde 130 µM, pyruvate 160 µM, L-aspartate-semialdehyde 110 µM, L-aspartate-semialdehyde 140 µM, L-aspartate-semialdehyde 230 µM, L-aspartate-semialdehyde 290 µM, pyruvate 150 µM, pyruvate 250 µM, pyruvate 300 µM, pyruvate 360 µM, pyruvate 370 µM, pyruvate 380 µM, L-aspartate-semialdehyde 111 µM, pyruvate 260 µM; kcat pyruvate 78 /s, L-aspartate-semialdehyde 223 /s, pyruvate 1.2 /s, pyruvate 9.8 /s, pyruvate 45 /s, pyruvate 75 /s, pyruvate 124 /s; evidence: experimental, PMID 15686899, 22386717, 3514578, 1463470, 7832769, 8993314, 9048556, 14580236, 15066435, 15194235, 18787203, 20025926, 20503968. Note: The enzyme was initially purified from E. coli W [PMID 4910051].  (S)-lysine is a mixed inhibitor and has an effect on the initial steps of the reaction, including pyruvate binding and Schiff base formation [PMID 15194235]. Lysine binding is cooperative [PMID 8993314].  (R)-ASA is neither a substrate nor an inhibitor of the enzyme [PMID 14580236].
   follows step 3
13. (2S,4S)-4-hydroxy-2,3,4,5-tetrahydrodipicolinate + NAD(P)H + H+ => (S)-2,3,4,5-tetrahydrodipicolinate + NAD(P)+ + H2O (EC 1.17.1.8; RXN-14014)
   enzyme: 4-hydroxy-tetrahydrodipicolinate reductase, encoded by dapB (b0031); inhibited by NADP+ (competitive), dipicolinate (competitive), isophthalate (competitive), phosphate; Km NADH 1.6 µM, NADPH 5.6 µM; evidence: experimental, PMID 6094578, 7893644, 8873595, 18710263, 20503968. Note: Initial purification of the enzyme may have utilized an E. coli W strain [PMID 4151489].  An unusually wide variety of pyridine nucleotides can serve as substrates for the enzyme [PMID 7893644].
14. H2O + (S)-2,3,4,5-tetrahydrodipicolinate + succinyl-CoA => N-succinyl-2-amino-6-ketopimelate + coenzyme A (EC 2.3.1.117; TETHYDPICSUCC-RXN)
   enzyme: tetrahydrodipicolinate succinylase, encoded by dapD (b0166); inhibited by Zn2+, Co2+, Cu2+; Km (S)-2,3,4,5-tetrahydrodipicolinate 20 µM, (S)-2,3,4,5-tetrahydrodipicolinate 22 µM, succinyl-CoA 15 µM; evidence: experimental, PMID 6365916. Note: The E. coli strain used for purification of the enzyme by [PMID 6365916] was not specified.  The reaction equilibrium lies predominantly in favor of product formation in physiological pH: the reaction rate in the forward direction is 380-fold greater than in the reverse direction [PMID 6365916].
15. L-glutamate + N-succinyl-2-amino-6-ketopimelate <=> 2-oxoglutarate + N-succinyl-L,L-2,6-diaminopimelate (EC 2.6.1.17; SUCCINYLDIAMINOPIMTRANS-RXN)
   enzyme: N-succinyldiaminopimelate aminotransferase, encoded by argD (b3359); cofactors: pyridoxal 5'-phosphate; inhibited by 2-oxoglutarate, hydroxylamine; Km L-glutamate 1210 µM, N-succinyl-L,L-2,6-diaminopimelate 75 µM; kcat N-succinyl-L,L-2,6-diaminopimelate 0.3 /s; evidence: experimental, PMID 10074354, 13734750. Note: The aminotransferase reaction can be assayed in both directions, but is physiologically favored in the N-succinyl-L,L-2,6-diaminopimelate biosynthesis direction [PMID 10074354, 25243376].  The enzyme was first purified from E. coli W [PMID 13734750] and further characterized from this organism (ATCC 9637).  2-ketoglutarate inhibits the reaction in both directions when it is added in excess [PMID 13734750].  The equilibrium constant for this reaction is very near to 1 [PMID 13734750].   An alternate Km for L-glutamate of 5.2 mM has been reported [PMID 13734750].  Although this reaction has been reported to be highly specific for L-glutamate [PMID 13734750], other results indicate that glutamine, ornithine, norvaline, and homoserine can all serve as amino donors in place of L-glutamate [PMID 13734750, 10074354].
   enzyme: N-succinyldiaminopimelate aminotransferase, encoded by serC (b0907); cofactors: pyridoxal 5'-phosphate; evidence: experimental, PMID 25243376
16. H2O + N-succinyl-L,L-2,6-diaminopimelate => L,L-diaminopimelate + succinate (EC 3.5.1.18; SUCCDIAMINOPIMDESUCC-RXN)
   enzyme: succinyl-diaminopimelate desuccinylase, encoded by dapE (b2472); cofactors: Zn2+, Co2+; Km N-succinyl-L,L-2,6-diaminopimelate 410 µM; evidence: experimental, PMID 3276674
17. L,L-diaminopimelate <=> meso-diaminopimelate (EC 5.1.1.7; DIAMINOPIMEPIM-RXN)
   enzyme: diaminopimelate epimerase, encoded by dapF (b3809); inhibited by (2S,3R,6S)-3-fluoro-2,6-diaminopimelate (competitive), a lanthionine isomer (competitive), N-hydroxy DAP (competitive), N-amino DAP, (2R,3S,6S)-2,6-diamino-3-hydroxy-diaminopimelate (competitive), (2R,3S,6S)-3-fluoro-2,6-diaminopimelate (competitive), (2R,3R,6S)-3-fluoro-2,6-diaminopimelate (competitive), 2-(4-amino-4-carboxybutyl)aziridine-2-carboxylate (irreversible), 3-chlorodiaminopimelate (competitive), 4-methylene DAP (noncompetitive), (2S,3R,6S)-2,6-diamino-3-hydroxydiaminopimelate (competitive), (2S,3S,6S)-3-fluoro-2,6-diaminopimelate (competitive), 3-chlorodiaminopimelate, 2-(4-amino-4-carboxybutyl)aziridine-2-carboxylate; Km L,L-diaminopimelate 129 µM, L,L-diaminopimelate 238 µM; kcat L,L-diaminopimelate 120 /s, L,L-diaminopimelate 132 /s; evidence: experimental, PMID 3056252, 3031013, 2689171, 23838343. Note: The enzyme was initially purified from E. coli W [PMID 13412646, 6378903, 3042781].
18. H+ + meso-diaminopimelate => L-lysine + CO2 (EC 4.1.1.20; DIAMINOPIMDECARB-RXN)
   enzyme: diaminopimelate decarboxylase, encoded by lysA (b2838); cofactors: pyridoxal 5'-phosphate; activated by 2,3-dimercaptopropan-1-ol; inhibited by L-lysine, L-glutamate (competitive), 1,2-diaminopropanoate (competitive), L-cystine (competitive), alpha-aminopimelate (competitive), penicillamine; Km meso-diaminopimelate 2000 µM, meso-diaminopimelate 970 µM, meso-diaminopimelate 1700 µM; kcat meso-diaminopimelate 55 /s; evidence: experimental, PMID 14343156, 10625645, 11856852, 25986217, 26921318. Note: Purification reported in [PMID 14343156] used an E. coli W strain, ATCC 9637.

Genes (21): aspC, thrA, lysC, metL, asd, thrB, thrC, metA, metB, malY, metC, metH, metE, dapA, dapB, dapD, argD, serC, dapE, dapF, lysA
